Reactions recorded in BMDB (Bos taurus)

DG(i-21:0/18:0/0:0) + Stearoyl-CoA => TG(i-21:0/18:0/18:0) + Coenzyme A; enzyme: diacylglycerol o-acyltransferase 1
DG(i-21:0/i-21:0/0:0) + Lauroyl-CoA => TG(i-21:0/i-21:0/12:0) + Coenzyme A; enzyme: diacylglycerol o-acyltransferase 1
DG(i-21:0/i-21:0/0:0) + Tridecanoyl-CoA => TG(i-21:0/i-21:0/13:0) + Coenzyme A; enzyme: diacylglycerol o-acyltransferase 1
DG(i-21:0/i-21:0/0:0) + Palmityl-CoA => TG(i-21:0/i-21:0/16:0) + Coenzyme A; enzyme: diacylglycerol o-acyltransferase 1
DG(i-21:0/i-21:0/0:0) + Heptadecanoyl CoA => TG(i-21:0/i-21:0/17:0) + Coenzyme A; enzyme: diacylglycerol o-acyltransferase 1
DG(i-21:0/i-21:0/0:0) + Stearoyl-CoA => TG(i-21:0/i-21:0/18:0) + Coenzyme A; enzyme: diacylglycerol o-acyltransferase 1
DG(i-22:0/12:0/0:0) + Lauroyl-CoA => TG(i-22:0/12:0/12:0) + Coenzyme A; enzyme: diacylglycerol o-acyltransferase 1
DG(i-22:0/12:0/0:0) + Tridecanoyl-CoA => TG(i-22:0/12:0/13:0) + Coenzyme A; enzyme: diacylglycerol o-acyltransferase 1
DG(i-22:0/12:0/0:0) + Palmityl-CoA => TG(i-22:0/12:0/16:0) + Coenzyme A; enzyme: diacylglycerol o-acyltransferase 1
DG(i-22:0/12:0/0:0) + Heptadecanoyl CoA => TG(i-22:0/12:0/17:0) + Coenzyme A; enzyme: diacylglycerol o-acyltransferase 1
DG(i-22:0/12:0/0:0) + Stearoyl-CoA => TG(i-22:0/12:0/18:0) + Coenzyme A; enzyme: diacylglycerol o-acyltransferase 1
DG(i-22:0/13:0/0:0) + Tridecanoyl-CoA => TG(i-22:0/13:0/13:0) + Coenzyme A; enzyme: diacylglycerol o-acyltransferase 1
DG(i-22:0/13:0/0:0) + Palmityl-CoA => TG(i-22:0/13:0/16:0) + Coenzyme A; enzyme: diacylglycerol o-acyltransferase 1
DG(i-22:0/13:0/0:0) + Heptadecanoyl CoA => TG(i-22:0/13:0/17:0) + Coenzyme A; enzyme: diacylglycerol o-acyltransferase 1
DG(i-22:0/13:0/0:0) + Stearoyl-CoA => TG(i-22:0/13:0/18:0) + Coenzyme A; enzyme: diacylglycerol o-acyltransferase 1
DG(i-22:0/14:0/0:0) + Palmityl-CoA => TG(i-22:0/14:0/16:0) + Coenzyme A; enzyme: diacylglycerol o-acyltransferase 1
DG(i-22:0/14:0/0:0) + Heptadecanoyl CoA => TG(i-22:0/14:0/17:0) + Coenzyme A; enzyme: diacylglycerol o-acyltransferase 1
DG(i-22:0/14:0/0:0) + Stearoyl-CoA => TG(i-22:0/14:0/18:0) + Coenzyme A; enzyme: diacylglycerol o-acyltransferase 1
DG(i-22:0/15:0/0:0) + Palmityl-CoA => TG(i-22:0/15:0/16:0) + Coenzyme A; enzyme: diacylglycerol o-acyltransferase 1
DG(i-22:0/15:0/0:0) + Heptadecanoyl CoA => TG(i-22:0/15:0/17:0) + Coenzyme A; enzyme: diacylglycerol o-acyltransferase 1
DG(i-22:0/15:0/0:0) + Stearoyl-CoA => TG(i-22:0/15:0/18:0) + Coenzyme A; enzyme: diacylglycerol o-acyltransferase 1
DG(i-22:0/16:0/0:0) + Palmityl-CoA => TG(i-22:0/16:0/16:0) + Coenzyme A; enzyme: diacylglycerol o-acyltransferase 1
DG(i-22:0/16:0/0:0) + Heptadecanoyl CoA => TG(i-22:0/16:0/17:0) + Coenzyme A; enzyme: diacylglycerol o-acyltransferase 1
DG(i-22:0/16:0/0:0) + Stearoyl-CoA => TG(i-22:0/16:0/18:0) + Coenzyme A; enzyme: diacylglycerol o-acyltransferase 1
DG(i-22:0/17:0/0:0) + Heptadecanoyl CoA => TG(i-22:0/17:0/17:0) + Coenzyme A; enzyme: diacylglycerol o-acyltransferase 1
DG(i-22:0/17:0/0:0) + Stearoyl-CoA => TG(i-22:0/17:0/18:0) + Coenzyme A; enzyme: diacylglycerol o-acyltransferase 1
DG(i-22:0/18:0/0:0) + Stearoyl-CoA => TG(i-22:0/18:0/18:0) + Coenzyme A; enzyme: diacylglycerol o-acyltransferase 1
DG(i-22:0/i-22:0/0:0) + Lauroyl-CoA => TG(i-22:0/i-22:0/12:0) + Coenzyme A; enzyme: diacylglycerol o-acyltransferase 1
DG(i-22:0/i-22:0/0:0) + Tridecanoyl-CoA => TG(i-22:0/i-22:0/13:0) + Coenzyme A; enzyme: diacylglycerol o-acyltransferase 1
DG(i-22:0/i-22:0/0:0) + Palmityl-CoA => TG(i-22:0/i-22:0/16:0) + Coenzyme A; enzyme: diacylglycerol o-acyltransferase 1
DG(i-22:0/i-22:0/0:0) + Heptadecanoyl CoA => TG(i-22:0/i-22:0/17:0) + Coenzyme A; enzyme: diacylglycerol o-acyltransferase 1
DG(i-22:0/i-22:0/0:0) + Stearoyl-CoA => TG(i-22:0/i-22:0/18:0) + Coenzyme A; enzyme: diacylglycerol o-acyltransferase 1
DG(i-24:0/12:0/0:0) + Lauroyl-CoA => TG(i-24:0/12:0/12:0) + Coenzyme A; enzyme: diacylglycerol o-acyltransferase 1
DG(i-24:0/12:0/0:0) + Tridecanoyl-CoA => TG(i-24:0/12:0/13:0) + Coenzyme A; enzyme: diacylglycerol o-acyltransferase 1
DG(i-24:0/12:0/0:0) + Palmityl-CoA => TG(i-24:0/12:0/16:0) + Coenzyme A; enzyme: diacylglycerol o-acyltransferase 1
DG(i-24:0/12:0/0:0) + Heptadecanoyl CoA => TG(i-24:0/12:0/17:0) + Coenzyme A; enzyme: diacylglycerol o-acyltransferase 1
DG(i-24:0/12:0/0:0) + Stearoyl-CoA => TG(i-24:0/12:0/18:0) + Coenzyme A; enzyme: diacylglycerol o-acyltransferase 1
DG(i-24:0/13:0/0:0) + Tridecanoyl-CoA => TG(i-24:0/13:0/13:0) + Coenzyme A; enzyme: diacylglycerol o-acyltransferase 1
DG(i-24:0/13:0/0:0) + Palmityl-CoA => TG(i-24:0/13:0/16:0) + Coenzyme A; enzyme: diacylglycerol o-acyltransferase 1
DG(i-24:0/13:0/0:0) + Heptadecanoyl CoA => TG(i-24:0/13:0/17:0) + Coenzyme A; enzyme: diacylglycerol o-acyltransferase 1
DG(i-24:0/13:0/0:0) + Stearoyl-CoA => TG(i-24:0/13:0/18:0) + Coenzyme A; enzyme: diacylglycerol o-acyltransferase 1
DG(i-24:0/14:0/0:0) + Palmityl-CoA => TG(i-24:0/14:0/16:0) + Coenzyme A; enzyme: diacylglycerol o-acyltransferase 1
DG(i-24:0/14:0/0:0) + Heptadecanoyl CoA => TG(i-24:0/14:0/17:0) + Coenzyme A; enzyme: diacylglycerol o-acyltransferase 1
DG(i-24:0/14:0/0:0) + Stearoyl-CoA => TG(i-24:0/14:0/18:0) + Coenzyme A; enzyme: diacylglycerol o-acyltransferase 1
DG(i-24:0/15:0/0:0) + Palmityl-CoA => TG(i-24:0/15:0/16:0) + Coenzyme A; enzyme: diacylglycerol o-acyltransferase 1
DG(i-24:0/15:0/0:0) + Heptadecanoyl CoA => TG(i-24:0/15:0/17:0) + Coenzyme A; enzyme: diacylglycerol o-acyltransferase 1
DG(i-24:0/15:0/0:0) + Stearoyl-CoA => TG(i-24:0/15:0/18:0) + Coenzyme A; enzyme: diacylglycerol o-acyltransferase 1
DG(i-24:0/16:0/0:0) + Palmityl-CoA => TG(i-24:0/16:0/16:0) + Coenzyme A; enzyme: diacylglycerol o-acyltransferase 1
DG(i-24:0/16:0/0:0) + Heptadecanoyl CoA => TG(i-24:0/16:0/17:0) + Coenzyme A; enzyme: diacylglycerol o-acyltransferase 1
DG(i-24:0/16:0/0:0) + Stearoyl-CoA => TG(i-24:0/16:0/18:0) + Coenzyme A; enzyme: diacylglycerol o-acyltransferase 1
DG(i-24:0/17:0/0:0) + Heptadecanoyl CoA => TG(i-24:0/17:0/17:0) + Coenzyme A; enzyme: diacylglycerol o-acyltransferase 1
DG(i-24:0/17:0/0:0) + Stearoyl-CoA => TG(i-24:0/17:0/18:0) + Coenzyme A; enzyme: diacylglycerol o-acyltransferase 1
DG(i-24:0/18:0/0:0) + Stearoyl-CoA => TG(i-24:0/18:0/18:0) + Coenzyme A; enzyme: diacylglycerol o-acyltransferase 1
DG(i-24:0/i-24:0/0:0) + Lauroyl-CoA => TG(i-24:0/i-24:0/12:0) + Coenzyme A; enzyme: diacylglycerol o-acyltransferase 1
DG(i-24:0/i-24:0/0:0) + Tridecanoyl-CoA => TG(i-24:0/i-24:0/13:0) + Coenzyme A; enzyme: diacylglycerol o-acyltransferase 1
DG(i-24:0/i-24:0/0:0) + Palmityl-CoA => TG(i-24:0/i-24:0/16:0) + Coenzyme A; enzyme: diacylglycerol o-acyltransferase 1
DG(i-24:0/i-24:0/0:0) + Heptadecanoyl CoA => TG(i-24:0/i-24:0/17:0) + Coenzyme A; enzyme: diacylglycerol o-acyltransferase 1
DG(i-24:0/i-24:0/0:0) + Stearoyl-CoA => TG(i-24:0/i-24:0/18:0) + Coenzyme A; enzyme: diacylglycerol o-acyltransferase 1
1-Acyl-sn-glycerol 3-phosphate + Long-chain fatty acyl-CoA => Coenzyme A + 1,2-Diacyl-sn-glycerol 3-phosphate; enzyme: 1-acyl-sn-glycerol-3-phosphate acyltransferase alpha
LPA(16:0/0:0) + Palmityl-CoA => Coenzyme A + PA(16:0/16:0); enzyme: 1-acyl-sn-glycerol-3-phosphate acyltransferase alpha